MNXR187390: reaction in the MetaNetX namespace

Reaction: acetyl-CoA (MNXM1104266) + N-terminal L-methionyl-L-alanine residue (MNXM163482) = CoA (MNXM727276)
Not balanced or not checked.
Compounds:
- acetyl-CoA (MNXM1104266; chebi:57288), C23H34N7O17P3S, charge -4, SMILES CC(=O)SCCNC(=O)CCNC(=O)[C@H](O)C(C)(C)COP(=O)([O-])OP(=O)([O-])OC[C@H]1O[C@@H](N2C=NC3=C2N=CN=C3N)[C@H](O)[C@@H]1OP(=O)([O-])[O-]
- N-terminal L-methionyl-L-alanine residue (MNXM163482; chebi:133398), C8H16N2O2S*, charge 1, SMILES [*]C(=O)[C@H](C)NC(=O)[C@@H]([NH3+])CCSC
- CoA (MNXM727276; chebi:57287), C21H32N7O16P3S, charge -4, SMILES CC(C)(COP(=O)([O-])OP(=O)([O-])OC[C@H]1O[C@@H](N2C=NC3=C2N=CN=C3N)[C@H](O)[C@@H]1OP(=O)([O-])[O-])[C@@H](O)C(=O)NCCC(=O)NCCS

The same reaction in each source database:
- ModelSEED rxn47329: Acetyl-CoA + L-methionyl-L-alanyl-Protein = CoA + H+
